DAL81 (SGD:S000001462)
Organism: Saccharomyces cerevisiae S288C
Type: Gene Ontology causal activity model

Annotated activities:
- DAL81 acts in positive regulation of GABA catabolic process [mutant phenotype: PMID 2406136]
- DAL81 acts in positive regulation of urea catabolic process [mutant phenotype: PMID 2406136]
- DAL81 acts in positive regulation of transcription by RNA polymerase II (happens during cellular response to nitrogen compound) [mutant phenotype, physical interaction: PMID 10906145, PMID 7899074]
- DAL81 acts in RNA polymerase II preinitiation complex assembly [mutant phenotype: PMID 21515579]
- DAL81 has transcription coactivator activity [mutant phenotype: PMID 21515579]
- DAL81 has zinc ion binding [automatically integrated combinatorial: PMID 30358795]
Other statements:
- DAL81 (located in nucleus) [curator inference: PMID 21515579]